Organism: Mus musculus
Source: miRTarBase
Content: experimentally tested microRNA to target interactions; genes are those of the organism named

Weak evidence from HITS-CLIP, PMID 19536157 (2):
- Sfrp1 (secreted frizzled-related protein 1)
- Zdhhc3 (zinc finger, DHHC domain containing 3)

Weak evidence from HITS-CLIP, PMID 21258322 (11):
Snhg11, Rnf168, Sec23ip, Tpmt, Ggps1, Nanog, Gas2l3, H2-T24, Neu3, Saysd1, Chrna1

Weak evidence from HITS-CLIP, PMID 25083871 (2):
- Slc9d1 (solute carrier family 9 member D1)
- Noc3l (NOC3 like DNA replication regulator)

microRNA: mmu-miR-493-3p
